MNXR148505: dodecanoyl-[acyl-carrier-protein] hydrolase

Reaction: H(+) + dodecanoate + a soluble [acyl-carrier protein] = dodecanoyl-pantetheine-4-phosphoryl-serine residue + H2O
Mass and charge balanced.
Compounds:
- H(+) (MNXM1; mnx:PROTON), H, charge 1, SMILES [H+]
- dodecanoate (MNXM402; chebi:18262), C12H23O2, charge -1, SMILES CCCCCCCCCCCC(=O)[O-]
- a soluble [acyl-carrier protein] (MNXM740695; metacycM:ACP), C14H25N3O8PS*2, charge -1, SMILES [*]N[C@@H](COP(=O)([O-])OCC(C)(C)[C@@H](O)C(=O)NCCC(=O)NCCS)C([*])=O
- dodecanoyl-pantetheine-4-phosphoryl-serine residue (MNXM726233; chebi:65264), C26H47N3O9PS*2, charge -1, SMILES [*]N[C@@H](COP(=O)([O-])OCC(C)(C)[C@@H](O)C(=O)NCCC(=O)NCCSC(=O)CCCCCCCCCCC)C([*])=O
- H2O (WATER; mnx:WATER), H2O, charge 0, SMILES [H]O[H]
EC numbers: 3.1.2.21 (dodecanoyl-[acyl-carrier-protein] hydrolase)

The same reaction in each source database:
- MetaCyc 3.1.2.21-RXN: a dodecanoyl-[acp] + H2O => a soluble [acyl-carrier protein] + laurate + H+
